# Heterotrimeric G protein complex (GNAI1, GNB2, GNG11)

Organism: Homo sapiens
Source: CORUM
Cell line: Sf9 cells
Purification: coimmunoprecipitation
Reference: PMID 25733868

Subunits (3):
- GNAI1 (G protein subunit alpha i1): Guanine nucleotide-binding protein G(i) subunit alpha-1
- GNB2 (G protein subunit beta 2): Guanine nucleotide-binding protein G(I)/G(S)/G(T) subunit beta-2
- GNG11 (G protein subunit gamma 11): Guanine nucleotide-binding protein G(I)/G(S)/G(O) subunit gamma-11

Synonyms: GNAI1-GNB2-GNG11 complex; G protein alpha-beta-gamma trimer; G-protein alphai1-beta2-gamma11 complex
Functions: heterotrimeric G-protein complex; signal transduction; regulation of G protein-coupled receptor signaling pathway
